Automatic matches of the figure's words to Homo sapiens gene names (unchecked): RELA, SYT1, GORASP1, WNK1, NFKB1, NLRP3

Caption: Possible pathway by which TMAO induces VSMC calcification via NF-κB/NLRP3 signaling pathway. The dotted box shows part of the mechanism of action of the NF-κB/NLRP3 signaling pathway
Paper: Research progress on the association between TMAO and vascular calcification in patients with chronic kidney disease. Yuxin Zhang, et al. Ren Fail. 2024 Dec 3;46(2). PMC11616764, F3
Pathway figure: Possible pathway by which TMAO induces VSMC calcification via NFKB/NLRP3 signaling pathway
